Text mining of the figure suggests these Homo sapiens genes: HAMP, STAT3, JAK2, MYD88, TLR4, BMP6

Caption: Expression and regulation of hepcidin in brain cells. Brain hepcidin expression is upregulated during inflammation. LPS is a product of inflammation that activates TLR4 receptor. Activated TLR4 induces the production of cytokines such as IL-6, which then goes on to upregulate hepcidin expression via JAK2/STAT3 pathway. Recently, it has been shown that LPS can induce hepcidin expression in microglia through BMP/SMAD pathway as well. LPS is a strong stimulus for iron import, because it induces upregulation of DMT1. Another pathway that can induce hepcidin expression in neurons is realized through CHOP and C/EBPα molecules. This occurs during SAH. In any case, most of hepcidin is produced by glial cells during inflammatory conditions. It acts on target cells by degrading FPN, which reduces iron export out of brain cells. Hepcidin also downregulates iron import proteins, DMT1 and TFR1. In astrocytes this action is realized through cAMP/PKA pathway. BMP6, bone morphogenetic protein 6; cAMP, cyclic adenosine monophosphate; C/EBPα, CCAAT/enhancer-binding protein α; CHOP, C/EBP homologous protein; CIL, cellular iron load; DMT1, divalent metal transporter 1; Fe, iron; FPN, ferroportin; HAMP, hepcidin antimicrobial peptide gene; HEPC, hepcidin; IL-6, interleukin-6; JAK2, janus kinase 2; LPS, lipopolysaccharide; MyD88, myeloid differentiation primary response 88; PKA, protein kinase A; SAH, subarachnoid hemorrhage; SMAD1/5, s-mothers against decapentaplegic 1/5; STAT3, signal transducer and activator of transcription 3; TFR1, transferrin receptor 1; TLR4, toll-like receptor 4.
Paper: The Dual Role of Hepcidin in Brain Iron Load and Inflammation. Driton Vela. Front Neurosci. 2018;12:740. PMC6196657, F1
Pathway figure: Expression and regulation of hepcidin in brain cells
